Relations of Homo sapiens AKAP12 in Comparative Toxicogenomics Database, through Pathway Commons
This database curates links between chemicals and genes. Its gene-to-gene pairs are inferred by rule, often only because both genes are linked to the same chemical, so the cited papers may not show a direct effect.

AKAP12 has its expression controlled by FGF2 [PMID 37664457]; FSHB [PMID 18535249]; INS [PMID 28628672]; NAT10 [PMID 35877022]; NOG [PMID 27188386]; TGFB1 [PMID 30165855].
AKAP12 has its state changed by AQP7 [PMID 11972053, 32406909]; AQP9 [PMID 11972053, 19341753, 32406909]; AS3MT [PMID 28537708, 32406909]; CTSL [PMID 23968587, 32406909]; GSTO1 [PMID 16930657, 32406909]; OGA; PNP [PMID 12928150, 19248796, 32406909]; SLCO1B1 [PMID 16479312, 32406909].
AKAP12 is affected by (+)-catechin [PMID 24763279]; 17beta-estradiol [PMID 20660070, 30165855, 31614463]; 17beta-hydroxy-5alpha-androstan-3-one [PMID 29581250]; 2,2',4,4',5,5'-hexachlorobiphenyl [PMID 20638727]; 2,3,7,8-tetrachlorodibenzodioxine [PMID 20106945]; 2,3-dimethoxynaphthalene-1,4-dione [PMID 17547211]; 3,3',5-triiodo-L-thyronine [PMID 23397585]; 3-isobutyl-1-methyl-7H-xanthine [PMID 28628672]; 4,4'-sulfonyldiphenol [PMID 28628672]; 5-aza-2'-deoxycytidine [PMID 17571247, 18803327]; 5-fluorouracil [PMID 16584549]; Aflatoxin B2 alpha [PMID 30157460]; Arsenic Trioxide [PMID 17547211, 26705709]; Bisphenol B [PMID 34186270]; CGP 52608 [PMID 28238834]; FR900359 [PMID 37730182]; N(alpha)-methyl-L-tryptophan [PMID 31054353]; N-Nitrosopyrrolidine [PMID 32234424]; N-nitrosodimethylamine [PMID 17547211]; O-methyleugenol [PMID 32234424]; PhIP [PMID 20816883]; S-(1,2-dichlorovinyl)-L-cysteine [PMID 33725128]; aflatoxin B1 [PMID 20106945, 27153756, 30157460, 32234424]; all-trans-retinoic acid [PMID 16249480, 21934132]; arsenite(3-) [PMID 32406909].
AKAP12 is affected by benzo[a]pyrene [PMID 20106945, 21632981, 21871943, 22316170, 26238291, 27901495 and 4 more]; bisphenol A [PMID 12075121, 25181051, 25594700, 28628672, 29275510, 30816183 and 7 more]; bisphenol F [PMID 28628672, 31601247, 34186270]; butan-1-ol [PMID 29432896]; cadmium atom [PMID 29741670]; cadmium sulfate [PMID 21783983]; caffeine [PMID 35688186]; calcitriol [PMID 16002434, 21592394]; carbamazepine [PMID 25979313]; cisplatin [PMID 21858171, 27392435]; copper(II) sulfate [PMID 19549813]; coumarin [PMID 35688186]; cyclosporin A [PMID 20106945, 21632981, 25562108, 27989131]; dexamethasone [PMID 28628672]; dioxygen [PMID 24205000, 26516004]; dorsomorphin [PMID 27188386]; doxorubicin [PMID 29803840, 30031762]; enzyme inhibitor [PMID 23301498]; folic acid [PMID 11723236, 21867686]; fulvestrant [PMID 31601247]; genistein [PMID 12075121, 26865667]; glycidyl methacrylate [PMID 36641056]; hydrogen peroxide [PMID 23410634]; indometacin [PMID 28628672]; isobutanol [PMID 29432896].
AKAP12 is affected by ivermectin [PMID 32959892]; ketoconazole [PMID 36621641]; leflunomide [PMID 28988120]; menadione [PMID 23410634]; methylmercury chloride [PMID 28001369]; methylparaben [PMID 31745603]; ozone [PMID 35430440]; panobinostat [PMID 26272509, 27188386]; paracetamol [PMID 18544908, 21420995]; paraoxon [PMID 24413757]; perfluorooctanoic acid [PMID 26879310]; pesticide [PMID 28396702]; phenobarbital [PMID 19159669]; piroxicam [PMID 21858171]; poly(ethylene glycol) [PMID 24888373]; polychlorobiphenyl [PMID 21334430]; progesterone [PMID 20660070, 21795739]; quercetin [PMID 21632981]; resorcinol [PMID 22623647]; ribonucleotide; silicon dioxide [PMID 23221170, 25351596, 25895662]; sodium arsenite [PMID 34032870]; sulindac sulfide [PMID 12734198]; sunitinib [PMID 31533062]; tert-butyl hydroperoxide [PMID 23410634].
AKAP12 is affected by testosterone [PMID 18535249, 21592394]; trichostatin A [PMID 12445420, 18803327, 24935251, 26272509, 26705709, 27188386]; tris(2-butoxyethyl) phosphate [PMID 29024780]; troglitazone [PMID 25572481]; valproic acid [PMID 19101580, 23179753, 25979313, 29154799].
AKAP12 is in a complex with G3BP1; RORA.